Mitochondrial dynamics and bioenergetics in inflammatory astrocytes and neurological disorders
Mitochondrial Dynamics and Bioenergetic Alteration During Inflammatory Activation of Astrocytes. Md Habibur Rahman, et al. Front Aging Neurosci. 2020;12:614410. PMC7759744, Figure 1

Mitochondrial dynamics and bioenergetics in inflammatory astrocytes and neurological disorders. Astrocytes undergo a gradual activation process in response to various stimuli, including injury, infection, inflammation, stroke, genetic factors, high glucose, fatty acid, and β-amyloid peptides, that leads to the induction of inflammatory phenotypes through the alteration of mitochondrial dynamics (left) and bioenergetics (right). The alteration of mitochondrial dynamics is represented by an increase in fission and a decrease in fusion events characterized by changes in related proteins [p-DRP Ser616, optic atrophy 1 (OPA1), MFN2, and CDK5], culminating in the increased number of fragmented mitochondria. Similarly, altered mitochondrial bioenergetics is represented by increased glycolysis and decreased mitochondrial oxidative phosphorylation. The change in the bioenergetic process is mediated by the regulation of mitochondrial proteins such as the upregulation of PDK2 and p-PDH. This phenomenon induces astrocytes toward their inflammatory activation through the excessive production of reactive oxygen species (ROS) and the subsequent activation of the NF-κB pathway. Reactive astrocytes release diverse pro-inflammatory mediators and induce inflammatory neuronal stress or toxicity associated with aging and metabolic and neurodegenerative diseases. OXPHOS, oxidative phosphorylation.

Automatic matches of the figure's words to Homo sapiens gene names (unchecked): PDK2, OPA1, MFN2, CDK5
